Pathway figure: Circadian Clock in Cancer Development and Therapy
Paper: The Circadian Clock in Cancer Development and Therapy. Loning Fu, et al. Prog Mol Biol Transl Sci. ;119:221-282. PMC4103166, F3
Automatic matches of the figure's words to Homo sapiens gene names (unchecked): ATM, CTNNB1, CLOCK

Caption: The central pacemaker controlled autonomic nervous and neuroendocrine systems (ANS and NES) rhythmically signal to all of their target tissues. The resulting circadian rhythm in peripheral tissue function also generates local and/or circulating signaling molecules that rhythmically act on their targets. Together, these extracellular signals including neurotransmitters, steroid hormones, peptide hormones, chemokines, growth factors and cytokines activate intracellular signaling mediated by G-protein coupled receptors (GPCRs), tyrosine kinase receptors, integrins (not shown), and nuclear receptors in a tissue and cell-type specific manner. These same intracellular signaling pathways also activate the peripheral clock. The coordinated activities of the central and peripheral clocks orchestrate the complicated extracellular and intracellular signaling to maintain tissue homeostasis by controlling a network of gene expression. Disruption of the central clock-controlled extracellular signaling or mutations in core circadian genes both abolish peripheral clock activity leading to loss of circadian homeostasis in peripheral tissues. The representative intracellular signaling pathways directly or indirectly controlled by the central clock shown in the figure include the c-AMP/PKA/CREB/AP1, Ras/MARK/JNK/ERK and PI3K/AKT/β-Catenin/TCF/LEF pathways essential for c-Myc activation and cell cycle progression–, the PI3K/AKT/mTOR signaling controlling biosynthesis and drug resistance,, the GPCR/ATM signaling for p53 activation, the GPCR/PKC/NF-κB pathway that regulates stress and immune response, the JAK/STAT pathway controlling apoptotic response, and the GR and ERα signaling pathways cross-talking with the AP1 signaling,. These signaling pathways also control the expression and function of circadian genes leading to a coupled activation of the molecular clock with tissue-specific function in vivo including cell proliferation, metabolism, apoptosis, DNA repair, biosynthesis, secretion and senescence–.
